ODC2 (SGD:S000005748)
Organism: Saccharomyces cerevisiae S288C
Type: Gene Ontology causal activity model

Annotated activities:
- ODC2 has dicarboxylic acid transmembrane transporter activity [direct assay: PMID 11013234]
- ODC2 acts in mitochondrial transport [direct assay: PMID 11013234]
Other statements:
- ODC2 (located in mitochondrial inner membrane) [direct assay: PMID 11013234]
- ODC2 (located in mitochondrion) [high throughput direct assay: PMID 16823961]